MNXR112727: UDP-D-GlcNAc:O-L-fucosylpeptide 3-beta-N-acetyl-D-glucosaminyltransferase

Reaction: UDP (MNXM1102130) + G13053 (MNXM9275) = UDP-N-acetyl-D-glucosamine (MNXM736712) + G13052 (MNXM7901)
Not balanced or not checked.
Compounds:
- UDP (MNXM1102130; keggG:G10619)
- G13053 (MNXM9275; keggG:G13053)
- UDP-N-acetyl-D-glucosamine (MNXM736712; keggG:G10610)
- G13052 (MNXM7901; keggG:G13052)
EC numbers: 2.4.1.222 (O-fucosylpeptide 3-beta-N-acetylglucosaminyltransferase)

The same reaction in each source database:
- KEGG R09296 (UDP-D-GlcNAc:O-L-fucosylpeptide 3-beta-N-acetyl-D-glucosaminyltransferase): UDP-N-acetyl-D-glucosamine + G13052 <=> UDP + G13053
